MNXR185851: trans-methoxy-meroacyl-AMP transferase

Reaction: a trans-methoxy-C60-meroacyl-adenylate (MNXM11197) + 2-carboxyhexacosanoyl-CoA (MNXM5459) + RH (MNXM730255) = CO2 (MNXM13) + a 3-oxo-C86-trans-methoxy-mycolate-[pks13] (MNXM725956) + CoA (MNXM727276) + AMP (MNXM728294)
Not balanced or not checked.
Compounds:
- a trans-methoxy-C60-meroacyl-adenylate (MNXM11197; metacycM:CPD1G-252), C70H129N5O9P, charge -1, SMILES CCCCCCCCCCCCCCCCCCC(C)C(CCCCCCCCCCCCCCCC(C)C1CC1CCCCCCCCCCCCCCCCCC(=O)OP(=O)([O-])OC[C@H]1O[C@@H](N2C=NC3=C(N)N=CN=C32)[C@H](O)[C@@H]1O)OC
- 2-carboxyhexacosanoyl-CoA (MNXM5459; chebi:83578), C48H81N7O19P3S, charge -5, SMILES CCCCCCCCCCCCCCCCCCCCCCCCC(C(=O)[O-])C(=O)SCCNC(=O)CCNC(=O)[C@H](O)C(C)(C)COP(=O)([O-])OP(=O)([O-])OC[C@H]1O[C@@H](N2C=NC3=C2N=CN=C3N)[C@H](O)[C@@H]1OP(=O)([O-])[O-]
- RH (MNXM730255; seedM:cpd11855), *, charge 0, SMILES [*]
- CO2 (MNXM13; chebi:16526), CO2, charge 0, SMILES O=C=O
- a 3-oxo-C86-trans-methoxy-mycolate-[pks13] (MNXM725956; metacycM:3-oxo-C86-trans-methoxy-mycolate-pks13), C86H167O3*, charge 0, SMILES [*]C(=O)C(CCCCCCCCCCCCCCCCCCCCCCCCCC)C(=O)CCCCCCCCCCCCCCCC1CC1C(C)CCCCCCCCCCCCCCCC(OC)C(C)CCCCCCCCCCCCCCCCCC
- CoA (MNXM727276; chebi:57287), C21H32N7O16P3S, charge -4, SMILES CC(C)(COP(=O)([O-])OP(=O)([O-])OC[C@H]1O[C@@H](N2C=NC3=C2N=CN=C3N)[C@H](O)[C@@H]1OP(=O)([O-])[O-])[C@@H](O)C(=O)NCCC(=O)NCCS
- AMP (MNXM728294; chebi:456215), C10H12N5O7P, charge -2, SMILES NC1=NC=NC2=C1N=CN2[C@@H]1O[C@H](COP(=O)([O-])[O-])[C@@H](O)[C@H]1O

The same reaction in each source database:
- ModelSEED rxn44654 (trans-methoxy-meroacyl-AMP transferase): RH + CPD1G-252 + 2-carboxyl-cerotoyl-CoA = CoA + CO2 + AMP + H+ + 3-oxo-C86-trans-methoxy-mycolate-pks13
